MNXR174690: monosaccharide-transporting ATPase

Reaction: alpha-L-fucose [side 1] + H(+) [side 1] + ADP [side 1] + phosphate [side 1] = alpha-L-fucose [side 2] + ATP [side 1] + H2O [side 1]
Mass and charge balanced. Transport between compartments.
Compounds:
- alpha-L-fucose (MNXM1364298; chebi:42548), C6H12O5, charge 0, SMILES C[C@@H]1O[C@@H](O)[C@@H](O)[C@H](O)[C@@H]1O
- H(+) (MNXM1; mnx:PROTON), H, charge 1, SMILES [H+]
- ADP (MNXM40333; chebi:456216), C10H12N5O10P2, charge -3, SMILES NC1=NC=NC2=C1N=CN2[C@@H]1O[C@H](COP(=O)([O-])OP(=O)([O-])[O-])[C@@H](O)[C@H]1O
- phosphate (MNXM9; chebi:43474), HO4P, charge -2, SMILES [H]OP(=O)([O-])[O-]
- ATP (MNXM3; chebi:30616), C10H12N5O13P3, charge -4, SMILES NC1=NC=NC2=C1N=CN2[C@@H]1O[C@H](COP(=O)([O-])OP(=O)([O-])OP(=O)([O-])[O-])[C@@H](O)[C@H]1O
- H2O (WATER; mnx:WATER), H2O, charge 0, SMILES [H]O[H]
EC numbers: 3.6.3.17 (Transferred entry: 7.5.2.8)

The same reaction in each source database:
- ModelSEED rxn18368 (monosaccharide-transporting ATPase; 3.6.3.17-RXN.ce.metaexp.CPD-10329_CPD-10329; ATP phosphohydrolase (monosaccharide-importing)): H2O [inside] + ATP [inside] + alpha-L-fucopyranose [outside] = ADP [inside] + Phosphate [inside] + H+ [inside] + alpha-L-fucopyranose [inside]
